Possible molecular mechanisms of Ngb neuroprotection by modulating cell death/survival signaling pathways
Neuroglobin, a Novel Target for Endogenous Neuroprotection against Stroke and Neurodegenerative Disorders. Zhanyang Yu, et al. Int J Mol Sci. 2012;13(6):6995-7014. PMC3397508, F1

Possible molecular mechanisms of Ngb neuroprotection by modulating cell death/survival signaling pathways. Ngb may function as an O2 and NO sensor. Ngb has guanine-nucleotide dissociation inhibitor (GDI) activity and can prevent Gα from binding to the Gβγ complex and activates the downstream signaling pathway. Ngb may inhibit the dissociation of Rac-1 from its endogenous GDI, thus preventing hypoxia-induced actin polymerization and microdomain aggregation. Ngb may interact with VDAC and inhibit hypoxia/OGD-induced mPTP opening and Cyt c release from mitochondria. Ngb could convert Cyt c3+ to Cyt c2+, and subsequently interfere with apoptotic signaling cascades or scavenge nitric oxide. Ngb may interact with Cyc1 and inhibit hypoxia/OGD-induced ROS generation by mitochondria complex III.

Automatic matches of the figure's words to Homo sapiens gene names (unchecked): NGB, C3, C2, CYC1
